Induction, Upregulation of glucuronyltransferase activity
Key event 295, AOP-Wiki

Level of organisation: Molecular
Cell type: eukaryotic cell
Component: process glucuronosyltransferase activity (GO:0015020), object beta-1,3-glucuronyltransferase (PR:000001325), action increased
Component: process catalytic activity (GO:0003824), object beta-1,3-glucuronyltransferase (PR:000001325), action increased
Upstream events: Activation, Pregnane-X receptor, NR1I2; Activation, Hepatic nuclear receptor(s); Activation, AhR
Downstream events: Increased, Clearance of thyroxine from serum
Taxa (evidence): African clawed frog, Rattus norvegicus

Part of:
- Upregulation of Thyroid Hormone Catabolism via Activation of Hepatic Nuclear Receptors, and Subsequent Adverse Neurodevelopmental Outcomes in Mammals (AOP 8, as key event)
- Enhanced hepatic clearance of thyroid hormones leading to thyroid follicular cell adenomas and carcinomas in the rat and mouse (AOP 162, as key event)
- Hepatic nuclear receptor activation leading to altered amphibian metamorphosis (AOP 194, as key event)
- AhR activation in the liver leading to Subsequent Adverse Neurodevelopmental Outcomes in Mammals (AOP 458, as key event)